UDP-N-acetyl-alpha-D-glucosamine biosynthesis in Kosmotoga olearia (strain ATCC BAA-1733 / DSM 21960 / TBF 19.5.1)

Class: Nucleotide-sugar biosynthesis

Sub-pathway: N-acetyl-alpha-D-glucosamine 1-phosphate from alpha-D-glucosamine 6-phosphate (route II)
Step 2 of 2: Bifunctional protein GlmU, gene glmU (Kole_1734), UniProt C5CFS2, EC 2.7.7.23, 2.3.1.157
  alpha-D-glucosamine 1-phosphate + acetyl-CoA = N-acetyl-alpha-D-glucosamine 1-phosphate + CoA + H(+) [RHEA:13725]
  N-acetyl-alpha-D-glucosamine 1-phosphate + UTP + H(+) = UDP-N-acetyl-alpha-D-glucosamine + diphosphate [RHEA:13509]
  Cofactors: Mg(2+)
  Location: Cytoplasm
  Evidence for the pathway: by sequence model

Sub-pathway: UDP-N-acetyl-alpha-D-glucosamine from N-acetyl-alpha-D-glucosamine 1-phosphate
Step 1 of 1: Bifunctional protein GlmU, gene glmU (Kole_1734), UniProt C5CFS2, EC 2.7.7.23, 2.3.1.157
  alpha-D-glucosamine 1-phosphate + acetyl-CoA = N-acetyl-alpha-D-glucosamine 1-phosphate + CoA + H(+) [RHEA:13725]
  N-acetyl-alpha-D-glucosamine 1-phosphate + UTP + H(+) = UDP-N-acetyl-alpha-D-glucosamine + diphosphate [RHEA:13509]
  Cofactors: Mg(2+)
  Location: Cytoplasm
  Evidence for the pathway: by sequence model
